Pathway figure: Lipid Raft Is Required for PSGL-1 Ligation Induced HL-60 Cell Adhesion on ICAM-1
Paper: Lipid Raft Is Required for PSGL-1 Ligation Induced HL-60 Cell Adhesion on ICAM-1. Tingshuang Xu, et al. PLoS One. 2013;8(12):e81807. PMC3849276, Figure 6
Text mining of the figure suggests these Homo sapiens genes: CACNA1E, SELPLG, VAV1, SYK

Caption: A model of the signal transduction pathway induced by PSGL-1, which involves lipid rafts, Syk-Vav1 complex and other kinases. This signaling cascade leads to LFA-1integrin clustering that enables HL-60 cell adhere on ICAM-1.
